A compound

## Properties
- Formula: C20H32
- Exact mass: 272.2504
- Mol weight: 272.47

## Reactions
- Copalyl diphosphate <=> this compound + Diphosphate (R09111, EC 4.2.3.44)
- this compound <=> Isopimaradienol (R09112, EC 1.14.13.-)

## Pathways
- Diterpenoid biosynthesis (map00904)
- Biosynthesis of secondary metabolites (map01110)

## Classification
- Lipids > PR  Prenol lipids > PR01 Isoprenoids > PR0104 C20 isoprenoids (diterpenes) > PR010408 Pimarane diterpenoids

This compound is Isopimara-7,15-diene.
KEGG compound C18211

## Cross-references
- PubChem: 103061393
- LIPIDMAPS: LMPR0104080007
- KNApSAcK: C00034866
- NIKKAJI: J112.499D
